Causal activity model. Organism: Mus musculus.

1. activity of Diaph3 [PMID 28255013]
   occurs in: erythrocyte [PMID 28255013]
   is causally upstream of or within cytokinesis [PMID 28255013]
2. activity of Diaph3 [PMID 28255013]
   is causally upstream of or within erythrocyte enucleation [PMID 28255013]
3. activity of Hdac6 [PMID 28255013]
   is causally upstream of or within protein deacylation [PMID 28255013]
4. activity of Diaph3 [PMID 28255013]
   is causally upstream of or within actin filament organization [PMID 28255013]
5. activity of Hdac6 [PMID 28255013]
   is causally upstream of or within actin filament organization [PMID 28255013]
6. activity of Hdac6 [PMID 28255013]
   is causally upstream of or within erythrocyte enucleation [PMID 28255013]

Gene products: Diaph3, Hdac6

Model: Diaph3, Hdac6 mouse PMID:28255013